pinostilbene
Homo sapiens, Comparative Toxicogenomics Database, MeSH C522997

Pinostilbene results in decreased activity of protein:
- CYP1A2, CYP2B6, CYP2C19 (PMID 30394306)

Pinostilbene results in increased activity of protein:
- AHR (PMID 28279696)

Interactions in context:
- pinostilbene inhibits the reaction [Tetrachlorodibenzodioxin results in increased activity of AHR protein] (PMID 28279696)
- pinostilbene inhibits the reaction [Oxidopamine results in increased activity of CASP3 protein] (PMID 19443200)
- pinostilbene inhibits the reaction [Oxidopamine results in increased phosphorylation of JUN protein] (PMID 19443200)

Effects on cell and tissue processes:
- pinostilbene results in increased negative regulation of cell population proliferation, in MCF-7 Cells (PMID 31004704)
- pinostilbene promotes the reaction [Doxorubicin affects positive regulation of cell death], in MCF-7 Cells (PMID 24064738)
